Organism: Shewanella sediminis (strain HAW-EB3)

Sub-pathway: L-leucine from 3-methyl-2-oxobutanoate
Step 1 of 4: 2-isopropylmalate synthase, gene leuA (Ssed_0393), UniProt A8FQ83, EC 2.3.3.13
  3-methyl-2-oxobutanoate + acetyl-CoA + H2O = (2S)-2-isopropylmalate + CoA + H(+) [RHEA:21524]
  Cofactors: Mn(2+)
  Location: Cytoplasm
  Function: Catalyzes the condensation of the acetyl group of acetyl-CoA with 3-methyl-2-oxobutanoate (2-ketoisovalerate) to form 3-carboxy-3-hydroxy-4-methylpentanoate (2-isopropylmalate).
  Evidence for the pathway: by sequence model
Step 2 of 4: 3-isopropylmalate dehydratase large subunit, gene leuC (Ssed_0395), UniProt A8FQ85, EC 4.2.1.33
  (2R,3S)-3-isopropylmalate = (2S)-2-isopropylmalate [RHEA:32287]
  Cofactors: [4Fe-4S] cluster
  Evidence for the pathway: by sequence model
Step 2 of 4: 3-isopropylmalate dehydratase small subunit, gene leuD (Ssed_0396), UniProt A8FQ86, EC 4.2.1.33
  (2R,3S)-3-isopropylmalate = (2S)-2-isopropylmalate [RHEA:32287]
  Evidence for the pathway: by sequence model

Pathway: L-leucine biosynthesis (amino-acid biosynthesis) in Shewanella sediminis (strain HAW-EB3).
